Pathway figure: Intracellular signaling pathways activated by TNF binding to p55 and p75
Paper: Tumor Necrosis Factor Inhibitors. T. V. Tregubchak, et al. Acta Naturae. 2026;18(1). PMC13135821, F2
Automatic matches of the figure's words to Homo sapiens gene names (unchecked): RIPK1, TRAF2, TRADD, FADD, JAK2, JAK1, RIPK3, SMURF2

Caption: Intracellular signaling pathways activated by TNF binding to p55 and p75. TNF binding to p55 induces cell death and inflammatory signaling through activation of the canonical NF-κB pathway. TNF binding to p75 activates both canon ical and non-canonical NF-κB pathways. Solid green and blue lines represent activating signals; and dashed lines indicate inhibitory interactions. sTNF – soluble TNF; tmTNF – transmembrane TNF; sp55 – soluble p55; tmp55 – transmembrane p55; sp75 – soluble p75; tmp75 – transmembrane p75 [22]
